Glycolysis in Hevea brasiliensis (Para rubber tree) (Siphonia brasiliensis)

Class: Carbohydrate degradation

Sub-pathway: pyruvate from D-glyceraldehyde 3-phosphate
Step 4 of 5: Enolase 1, gene ENO1, UniProt Q9LEJ0, EC 4.2.1.11
  (2R)-2-phosphoglycerate = phosphoenolpyruvate + H2O [RHEA:10164]
  Cofactors: Mg(2+)
  Location: Cytoplasm
Step 4 of 5: Enolase 2, gene ENO2, UniProt Q9LEI9, EC 4.2.1.11
  (2R)-2-phosphoglycerate = phosphoenolpyruvate + H2O [RHEA:10164]
  Cofactors: Mg(2+)
  Location: Cytoplasm
